Transcription factor: ESR2 (estrogen receptor 2)
Species: Homo sapiens
Database: HTRIdb
Content: experimentally verified transcription factor binding to human genes, grouped by technique and paper

Chromatin Immunoprecipitation, PMID 12122114 (1):
TERT

Chromatin Immunoprecipitation, PMID 18048642 (1):
- NRF1 (nuclear respiratory factor 1)

Chromatin Immunoprecipitation, PMID 19376833 (12):
ADORA1, BCL9, CAPN2, NBPF1, NBPF15, NBPF4, NOTCH2, NOTCH2NLA, NR5A2, PBX1, PRUNE1, VANGL1

Chromatin Immunoprecipitation, PMID 20034404 (34):
- AQP3 (aquaporin 3 (Gill blood group))
- B3GAT3 (beta-1,3-glucuronyltransferase 3)
- BMP10 (bone morphogenetic protein 10)
- CLU (clusterin)
- COG5 (component of oligomeric golgi complex 5)
- CTIF (cap binding complex dependent translation initiation factor)
- DMBT1 (deleted in malignant brain tumors 1)
- DNAH9 (dynein axonemal heavy chain 9)
- EIF2D (eukaryotic translation initiation factor 2D)
- FECH (ferrochelatase)
- FEN1 (flap structure-specific endonuclease 1)
- FYB1 (FYN binding protein 1)
- GPX3 (glutathione peroxidase 3)
- GRIP1 (glutamate receptor interacting protein 1)
- HBB (hemoglobin subunit beta)
- MED7 (mediator complex subunit 7)
- MEF2D (myocyte enhancer factor 2D)
- NINJ1 (ninjurin 1)
- NIPSNAP2 (nipsnap homolog 2)
- P3H4 (prolyl 3-hydroxylase family member 4 (inactive))
- PDGFA (platelet derived growth factor subunit A)
- PENK (proenkephalin)
- PLXNB3 (plexin B3)
- PRODH (proline dehydrogenase 1)
- SERPIND1 (serpin family D member 1)
- SLC16A4 (solute carrier family 16 member 4)
- TDG (thymine DNA glycosylase)
- TFDP1 (transcription factor Dp-1)
- TGM2 (transglutaminase 2)
- TNC (tenascin C)
- TNFRSF10C (TNF receptor superfamily member 10c)
- TP63 (tumor protein p63)
- TRIP10 (thyroid hormone receptor interactor 10)
- WFDC2 (WAP four-disulfide core domain 2)

Electrophoretic Mobility Shift Assay, PMID 17311863 (1):
- HOXA10 (homeobox A10)

Electrophoretic Mobility Shift Assay, PMID 18022314 (1):
PRL
